Curated chemical-gene interactions, Comparative Toxicogenomics Database
Organism: Rattus norvegicus

The compound results in decreased activity of protein:
- Pten (PMID 28601397)

Effects on cell and tissue processes:
- the compound results in increased activation of protein kinase B activity, in Medulla Oblongata (PMID 28601397)
- the compound inhibits the reaction [Mevinphos results in decreased excitation of vasomotor center by baroreceptor signaling], in Medulla Oblongata (PMID 28601397)
- the compound inhibits the reaction [PNPLA2 protein inhibits the reaction [AGT protein modified form results in increased negative regulation of autophagosome assembly]], in Myocytes, Cardiac (PMID 35218467)
- the compound promotes the reaction [AGT protein modified form results in increased negative regulation of autophagosome assembly], in Myocytes, Cardiac (PMID 35218467)
- the compound inhibits the reaction [PNPLA2 protein inhibits the reaction [AGT protein modified form results in increased negative regulation of autophagosome maturation]], in Myocytes, Cardiac (PMID 35218467)
- the compound promotes the reaction [AGT protein modified form results in increased negative regulation of autophagosome maturation], in Myocytes, Cardiac (PMID 35218467)
- the compound promotes the reaction [Mevinphos results in increased negative regulation of systemic arterial blood pressure], in Cardiovascular System (PMID 28601397)
- the compound inhibits the reaction [Mevinphos results in decreased regulation of vascular associated smooth muscle contraction], in Femoral Artery (PMID 28601397)

Compound: VO-OHpic (MeSH C000600334)
